Category: D;F;Mis;N;O;S
Organism: Homo sapiens
Source: CancerGeneCensus, mutation type

Members (2):
- NF2, PBRM1